Pathway figure: miRNA-302e attenuates inflammation in infantile pneumonia though the RelA signaling pathway
Paper: miRNA-302e attenuates inflammation in infantile pneumonia though the RelA/BRD4/NF-κB signaling pathway. Shaoxia Li, et al. Int J Mol Med. 2019 Jul;44(1):47-56. PMC6559299, F9
Candidate Homo sapiens genes, from OCR of the figure and alias matching: RELA, SYT1, GORASP1, WNK1, BRD4

Caption: miRNA-302e attenuates inflammation in infantile pneumonia though the RelA signaling pathway. BRD4, bromodomain-containing protein 4; miRNA, microRNA.
